Pathway figure: Pathophysiology and Therapeutic Approaches to Cardiac Amyloidosis
Paper: Pathophysiology and Therapeutic Approaches to Cardiac Amyloidosis. Jan M. Griffin, et al. Circ Res. ;128(10):1554-1575. PMC8561842, F2
Automatic matches of the figure's words to Homo sapiens gene names (unchecked): TTR, CASP3, CASP7, CASP1, CASP2, CASP4, CASP5, CASP6, CASP8, CASP9, CASP10, CASP12, CASP14, TNFSF14, MAPK1, MAPK3, MAPK11, MAPK12, MAPK13, MAPK14, MAPK8, MAPK9, MAPK10, CRK, AIMP2, GRAP2, AHSA1, POLDIP2

Caption: Mechanisms of myocardial dysfunction in TTR and AL amyloidosis. In both TTR and AL, extracellular deposition of amyloid fibrils causes mechanical disruption of normal tissue architecture, leading to impaired relaxation and increased ventricular stiffness. In AL amyloidosis, circulating free light chains cause cytotoxicity by increasing oxidative stress and activation of the p38 MAPK signaling pathway. Activation of the p38 MAPK pathway also leads to release of NT-proBNP. In TTR amyloidosis, circulating TTR monomers and oligomers have also been proposed to cause direct cytotoxicity. (Illustration credit: Ben Smith).
